MNXR103105: PPDIM synthesis (Mycobacterium Tuberculosis)

Reaction: Phenol phthiocerol dimycocerosate (Mtb) (MNXM5891) + 2 H2O (WATER) = 2 Tetra-methyl octacosanoate (MNXM5940) + Phenolphtiocerol (MNXM7643)
Not balanced or not checked.
Compounds:
- Phenol phthiocerol dimycocerosate (Mtb) (MNXM5891; biggM:ppdima)
- H2O (WATER; mnx:WATER), H2O, charge 0, SMILES [H]O[H]
- Tetra-methyl octacosanoate (MNXM5940; biggM:tamocta)
- Phenolphtiocerol (MNXM7643; biggM:pphthiocerol)

The same reaction in each source database:
- BiGG PPDIMAS: 2 H2O H2O + Phenol phthiocerol dimycocerosate (Mtb) = 2 H+ + 2 Tetra-methyl octacosanoate + Phenolphtiocerol
- ModelSEED rxn10716 (PPDIM synthesis (Mycobacterium Tuberculosis); PPDIMAS): 2 H+ + phenolphtiocerol + 2 tetra-methyl octacosanoate = 2 H2O + phenol phthiocerol dimycocerosate (Mtb)
